Organism: Mus musculus
Source: CORUM 5.0

Subunits:
- Map2k7
- Map3k11
- Mapk8
- Mapk8ip1
- Rac1
- Sh3rf1

Complex: POSH complex (CD8+ T cells)